# HTCS_Hep - Bacteroidaceae

Organism: Bacteroidaceae
Source: RegPrecise 3
Regulator type: Transcription factor
Regulation mode: activator (repressor)
Genomes: Bacteroides thetaiotaomicron VPI-5482 (12 genes); Bacteroides ovatus ATCC 8483 (12 genes); Bacteroides stercoris ATCC 43183 (6 genes); Bacteroides eggerthii DSM 20697 (4 genes)
Most common sites: ACAAAAACAA-(11)-ACAAATTTGA, AGAATATTAA-(11)-ACAAATTCAA, ACAAATGTGA-(11)-ACAAACGAAA, ACATTATTAA-(11)-ACAATATTAA, AGAAATTTAA-(11)-ACAAAATCAA, ACAAATGTGA-(11)-ACAAAAGAAA

Regulated gene orthologs, most conserved first:
- BT4661 (Hypothetical protein, presumably involved in heparin utilization): 4 of 4 genomes (BT4661, BACOVA_05477, BACSTE_03703, BACEGG_00066)
- susC_Hep-1 (TonB-dependent outer membrane transporter of heparin oligosaccharides): 4 of 4 genomes (BT4660, BACOVA_05476, BACSTE_03704, BACEGG_00065)
- susD_Hep (Outer membrane polysaccharide binding protein for heparin oligosaccharides): 4 of 4 genomes (BT4659, BACOVA_05475, BACSTE_03706, BACEGG_00064)
- hepC (Heparin lyase I / Heparinase I (EC 4.2.2.7)): 4 of 4 genomes (BT4675, BACOVA_05497, BACSTE_03699, BACEGG_00070)
- hepL1 (Heparinase III protein / Heparitin sulfate lyase (EC 4.2.2.8)): 3 of 4 genomes (BT4662, BACOVA_05478, BACSTE_03702)
- hepH (Glucuronyl hydrolase ( 3.2.1.-)): 2 of 4 genomes (BT4658, BACOVA_05474)
- hepL2 (Heparinase III protein / Heparitin sulfate lyase (EC 4.2.2.8)): 2 of 4 genomes (BT4657, BACOVA_05473)
- nagS (N-acetylglucosamine-6-sulfatase (EC 3.1.6.14)): 2 of 4 genomes (BT4656, BACOVA_05472)
- nagX (Conserved hypothetical protein): 2 of 4 genomes (BT4655, BACOVA_05471)
- nagK (N-acetylglucosamine kinase (EC 2.7.1.59)): 2 of 4 genomes (BT4654, BACOVA_05470)
- nagP (N-acetylglucosamine transporter): 2 of 4 genomes (BT4653, BACOVA_05469)
- hepE (Predicted heparin lyase): 2 of 4 genomes (BT4652, BACOVA_05468)

Biological process: Heparin utilization
Effector: Heparin
Regulator family: [Other]
